Pathway: tetrahydrofolate interconversion
Organism: Bacillus cereus (strain AH820)

Class: One-carbon metabolism

Member: Formate--tetrahydrofolate ligase, gene fhs (BCAH820_2141), UniProt B7JLG8, EC 6.3.4.3
  (6S)-5,6,7,8-tetrahydrofolate + formate + ATP = (6R)-10-formyltetrahydrofolate + ADP + phosphate [RHEA:20221]
  Evidence for the pathway: by sequence model
Member: Bifunctional protein FolD, gene folD (BCAH820_4201), UniProt B7JM32, EC 1.5.1.5, 3.5.4.9
  (6R)-5,10-methylene-5,6,7,8-tetrahydrofolate + NADP(+) = (6R)-5,10-methenyltetrahydrofolate + NADPH [RHEA:22812]
  (6R)-5,10-methenyltetrahydrofolate + H2O = (6R)-10-formyltetrahydrofolate + H(+) [RHEA:23700]
  Function: Catalyzes the oxidation of 5,10-methylenetetrahydrofolate to 5,10-methenyltetrahydrofolate and then the hydrolysis of 5,10-methenyltetrahydrofolate to 10-formyltetrahydrofolate.
  Evidence for the pathway: by sequence model
Member: Serine hydroxymethyltransferase, gene glyA (BCAH820_5407), UniProt B7JGP1, EC 2.1.2.1
  (6R)-5,10-methylene-5,6,7,8-tetrahydrofolate + glycine + H2O = (6S)-5,6,7,8-tetrahydrofolate + L-serine [RHEA:15481]
  Cofactors: pyridoxal 5'-phosphate
  Location: Cytoplasm
  Function: Catalyzes the reversible interconversion of serine and glycine with tetrahydrofolate (THF) serving as the one-carbon carrier. This reaction serves as the major source of one-carbon groups required for the biosynthesis of purines, thymidylate, methionine, and other important biomolecules. Also exhibits THF-independent aldolase activity toward beta-hydroxyamino acids, producing glycine and aldehydes, via a retro-aldol mechanism.
  Evidence for the pathway: by sequence model
